Dehydrorabelomycin (cpd09143) in ModelSEED biochemistry

formula C19H12O5, charge 0, mass 320.0; SMILES Cc1cc(O)c2c3c(c(O)cc2c1)C(=O)c1c(O)cccc1C3=O; InChIKey PQVIKROZFPIERS-UHFFFAOYSA-N

KEGG C12390; MetaCyc CPD-12952

Formed in:
- Kinobscurinone => Dehydrorabelomycin (rxn04506)
- 2,3-Dehydro-UWM6 => 4 H+ + Dehydrorabelomycin (rxn16184)
- H2O [inside] + ATP [inside] + Dehydrorabelomycin [inside] => ADP [inside] + Phosphate [inside] + H+ [inside] + Dehydrorabelomycin [outside] (rxn18725, EC 3.6.3.44)
- O2 + H+ + 8-methyltetraphene-1,5,6,11,12-pentol => H2O2 + Dehydrorabelomycin (rxn22291)
Consumed in:
- Dehydrorabelomycin <=> Phenanthroviridone aglycon (rxn04504)
- Dehydrorabelomycin + L-Amino acid <=> CO2 + Phenanthroviridone aglycon (rxn12012)
- O2 + Dehydrorabelomycin => H+ + 3-(2-formyl-6-hydroxy-4-methylphenyl)-8-hydroxy-1,4-dioxonaphthalene-2-carboxylate (rxn22292)